Kinetic measurements of one enzymatic reaction
Homo sapiens: serine C-palmitoyltransferase (EC 2.3.1.50), SPTLC1 (O15269), SPTLC2 (O15270), SPTSSA (Q969W0). Source: A disease-causing mutation in the active site of serine palmitoyltransferase causes catalytic promiscuity (PMID 20504773).
  - forward direction
  values for mutant hLCB1-C133W/hLCB2a/ssSPTa, pH 8.1, 37.0 °C: Km(L-Alanine) 0.0096 M

Reaction: L-Alanine + Palmitoyl-CoA <-> Coenzyme A + CO2 + 1-Deoxysphinganine (SABIO-RK)